Fcer2a: innate immunity interactions
Curated in InnateDB. Organism: Mus musculus.

Nfatc1 physically associates with Cr2 promoter (physical association; Fcer2a DNA). chromatin immunoprecipitation assay, B cell, spleen, PMID 17513763
Nfatc3 physically associates with Fcer2a promoter (physical association; Fcer2a DNA). chromatin immunoprecipitation assay, b cell, spleen, PMID 17140663; chromatin immunoprecipitation assay, splenocyte, spleen, PMID 17513763
Nfkb2 physically associates with Fcer2a promoter (physical association; Fcer2a DNA). chromatin immunoprecipitation assay, b cell, spleen, PMID 17140663; chromatin immunoprecipitation assay, splenocyte, spleen, PMID 17513763
Pax5 physically associates with Fcer2a promoter (physical association; Fcer2a DNA). chromatin immunoprecipitation assay, b cell, spleen, PMID 17140663; chromatin immunoprecipitation assay, splenocyte, spleen, PMID 17513763
Pou2f1 physically associates with Fcer2a promoter (physical association; Fcer2a DNA). chromatin immunoprecipitation assay, b cell, spleen, PMID 17140663
Rbpj physically associates with Fcer2a promoter (physical association; Rbpj DNA, Fcer2a DNA). chromatin immunoprecipitation assay, b cell, spleen, PMID 17140663; chromatin immunoprecipitation assay, splenocyte, spleen, PMID 17513763
Tcf3 physically associates with Fcer2a promoter (physical association; Fcer2a DNA). chromatin immunoprecipitation assay, b cell, spleen, PMID 17140663; chromatin immunoprecipitation assay, splenocyte, spleen, PMID 17513763
Yy1 physically associates with Fcer2a promoter (physical association; Fcer2a DNA). chromatin immunoprecipitation assay, b cell, spleen, PMID 17140663